Relations of Homo sapiens SCRG1 in Comparative Toxicogenomics Database, through Pathway Commons
Gene-to-gene relations here were derived automatically, often by joining two papers through a shared chemical. They need not mean that one gene acts on the other.

SCRG1 has its expression controlled by NOG [PMID 27188386].
SCRG1 is affected by 4,4'-sulfonyldiphenol [PMID 33476716]; 8-Br-cAMP [PMID 22079614]; Arsenic [PMID 32525701]; S-(1,2-dichlorovinyl)-L-cysteine [PMID 35811015]; Selenium [PMID 19244175]; aflatoxin B1 [PMID 30157460]; all-trans-retinoic acid [PMID 21934132]; atrazine [PMID 22378314]; bisphenol A [PMID 25181051, 27685785]; carbamazepine [PMID 25979313]; dorsomorphin [PMID 27188386]; indometacin [PMID 17401462]; nickel atom [PMID 24768652, 25583101]; panobinostat [PMID 26272509, 27188386]; silicon dioxide [PMID 23806026]; sunitinib [PMID 31533062]; temozolomide [PMID 31758290]; testosterone enanthate [PMID 17440010]; trichostatin A [PMID 24935251, 26272509, 27188386]; valproic acid [PMID 23179753, 24383497, 25979313, 26272509, 27188386]; vorinostat [PMID 26272509, 27188386].